butylbenzyl phthalate (part 2 of 2)
Homo sapiens, Comparative Toxicogenomics Database, MeSH C027561

- butylbenzyl phthalate promotes the reaction [NR1I2 protein binds to MMP3 promoter] (PMID 33965509)
- [Diethylhexyl Phthalate co-treated with diisononyl phthalate co-treated with butylbenzyl phthalate co-treated with lead nitrate co-treated with Mercury] results in decreased expression of NEAT1 mRNA (PMID 32949613)
- butylbenzyl phthalate binds to and results in increased activity of NR1I2 protein (PMID 33049310)
- butylbenzyl phthalate results in increased localization of and results in increased activity of NR1I2 protein (PMID 33965509)
- [Diethylhexyl Phthalate co-treated with diisononyl phthalate co-treated with butylbenzyl phthalate co-treated with lead nitrate co-treated with Mercury] results in decreased expression of OMD mRNA (PMID 32949613)
- butylbenzyl phthalate results in increased expression of and results in increased stability of PDK4 mRNA (PMID 31629899)
- [Diethylhexyl Phthalate co-treated with diisononyl phthalate co-treated with butylbenzyl phthalate co-treated with lead nitrate co-treated with Mercury] results in decreased expression of PLAC8 mRNA (PMID 32949613)
- butylbenzyl phthalate binds to and results in increased activity of PPARG protein (PMID 24155963, 33049310)
- butylbenzyl phthalate inhibits the reaction [GW 1929 binds to PPARG protein] (PMID 31016361)
- 2-aminoethoxydiphenyl borate inhibits the reaction [butylbenzyl phthalate results in increased expression of PTGS2 protein] (PMID 25081364)
- [Diethylhexyl Phthalate co-treated with diisononyl phthalate co-treated with butylbenzyl phthalate co-treated with lead nitrate co-treated with Mercury] results in increased expression of RPS2 mRNA (PMID 32949613)
- butylbenzyl phthalate results in increased expression of and results in increased secretion of S1PR1 protein (PMID 27129165)
- SPHK1 protein affects the reaction [butylbenzyl phthalate results in increased expression of S1PR1 protein] (PMID 27129165)
- tryptoquivaline inhibits the reaction [butylbenzyl phthalate results in increased secretion of S1PR1 protein] (PMID 27129165)
- butylbenzyl phthalate promotes the reaction [trichostatin A results in increased expression of S1PR3 mRNA] (PMID 27129165)
- trichostatin A promotes the reaction [butylbenzyl phthalate results in increased expression of S1PR3 mRNA] (PMID 27129165)
- [Diethylhexyl Phthalate co-treated with diisononyl phthalate co-treated with butylbenzyl phthalate co-treated with lead nitrate co-treated with Mercury] results in increased expression of SCGN mRNA (PMID 32949613)
- [Diethylhexyl Phthalate co-treated with diisononyl phthalate co-treated with butylbenzyl phthalate co-treated with lead nitrate co-treated with Mercury] results in increased expression of SNHG25 mRNA (PMID 32949613)
- [Diethylhexyl Phthalate co-treated with diisononyl phthalate co-treated with butylbenzyl phthalate co-treated with lead nitrate co-treated with Mercury] results in increased expression of SNORA13 mRNA (PMID 32949613)
- [Diethylhexyl Phthalate co-treated with diisononyl phthalate co-treated with butylbenzyl phthalate co-treated with lead nitrate co-treated with Mercury] results in increased expression of SNORA50C mRNA (PMID 32949613)
- [Diethylhexyl Phthalate co-treated with diisononyl phthalate co-treated with butylbenzyl phthalate co-treated with lead nitrate co-treated with Mercury] results in increased expression of SNORA64 mRNA (PMID 32949613)
- [Diethylhexyl Phthalate co-treated with diisononyl phthalate co-treated with butylbenzyl phthalate co-treated with lead nitrate co-treated with Mercury] results in increased expression of SNORA65 mRNA (PMID 32949613)
- [Diethylhexyl Phthalate co-treated with diisononyl phthalate co-treated with butylbenzyl phthalate co-treated with lead nitrate co-treated with Mercury] results in increased expression of SNORA72 mRNA (PMID 32949613)
- 2-(2-amino-3-methoxyphenyl)-4H-1-benzopyran-4-one inhibits the reaction [butylbenzyl phthalate results in increased phosphorylation of SPHK1 protein] (PMID 27129165)
- butylbenzyl phthalate results in increased expression of and results in increased phosphorylation of SPHK1 protein (PMID 27129165)
- [Diethylhexyl Phthalate co-treated with diisononyl phthalate co-treated with butylbenzyl phthalate co-treated with lead nitrate co-treated with Mercury] results in decreased expression of SPP2 mRNA (PMID 32949613)
- Fulvestrant inhibits the reaction [butylbenzyl phthalate results in increased phosphorylation of SRC protein] (PMID 22552774)
- [Diethylhexyl Phthalate co-treated with diisononyl phthalate co-treated with butylbenzyl phthalate co-treated with lead nitrate co-treated with Mercury] results in decreased expression of SUSD2 mRNA (PMID 32949613)
- N-(2-(4-bromocinnamylamino)ethyl)-5-isoquinolinesulfonamide inhibits the reaction [butylbenzyl phthalate affects the localization of TFAP2A protein] (PMID 22552774)
- RTKI cpd inhibits the reaction [butylbenzyl phthalate affects the localization of TFAP2A protein] (PMID 22552774)
- [Dust results in increased abundance of butylbenzyl phthalate] which results in decreased methylation of TSLP promoter (PMID 33836808)
- 2-(2-amino-3-methoxyphenyl)-4H-1-benzopyran-4-one inhibits the reaction [butylbenzyl phthalate results in increased secretion of VEGFA protein] (PMID 18252963)
- 2-(4-morpholinyl)-8-phenyl-4H-1-benzopyran-4-one inhibits the reaction [butylbenzyl phthalate results in increased secretion of VEGFA protein] (PMID 18252963)
- butylbenzyl phthalate promotes the reaction [Oxygen deficiency results in increased secretion of VEGFA protein] (PMID 30851587)
- SB 203580 inhibits the reaction [butylbenzyl phthalate results in increased secretion of VEGFA protein] (PMID 18252963)
- Wortmannin inhibits the reaction [butylbenzyl phthalate results in increased secretion of VEGFA protein] (PMID 18252963)
- [butylbenzyl phthalate results in increased abundance of mono-benzyl phthalate] which affects the secretion of VTRNA2-1 (PMID 33885134)
- butylbenzyl phthalate results in increased expression of and affects the localization of ZEB1 protein (PMID 31212022)
- butylbenzyl phthalate results in increased expression of and results in increased stability of ZEB1 mRNA (PMID 31212022)

Effects on cell and tissue processes:
- [diethyl phthalate co-treated with Diethylhexyl Phthalate co-treated with Dibutyl Phthalate co-treated with diisononyl phthalate co-treated with diisobutyl phthalate co-treated with butylbenzyl phthalate] inhibits the reaction [CGA protein results in increased activation of protein kinase A activity], in Ovary, Granulosa Cells (PMID 37552060)
- butylbenzyl phthalate results in increased angiogenesis, in Liver, Cell Line, Tumor (PMID 25081364)
- butylbenzyl phthalate results in increased ATP biosynthetic process, in U937 Cells (PMID 31629899)
- butylbenzyl phthalate results in increased ATP biosynthetic process, in Blood, Cell Line, Tumor (PMID 31629899)
- Dichloroacetic Acid inhibits the reaction [butylbenzyl phthalate results in increased ATP biosynthetic process], in U937 Cells (PMID 31629899)
- butylbenzyl phthalate results in decreased C-5 methylation of cytosine, in Leukocytes, Mononuclear (PMID 35487445)
- 2-aminoethoxydiphenyl borate inhibits the reaction [[butylbenzyl phthalate affects cellular calcium ion homeostasis] which results in increased calcium-release channel activity], in Liver, Cell Line, Tumor, Intracellular Space (PMID 25081364)
- [butylbenzyl phthalate affects cellular calcium ion homeostasis] which results in increased calcium-release channel activity, in Liver, Cell Line, Tumor, Intracellular Space (PMID 25081364)
- [diethyl phthalate co-treated with Diethylhexyl Phthalate co-treated with Dibutyl Phthalate co-treated with diisononyl phthalate co-treated with diisobutyl phthalate co-treated with butylbenzyl phthalate] inhibits the reaction [CGA protein results in increased cAMP biosynthetic process], in Ovary, Granulosa Cells (PMID 37552060)
- butylbenzyl phthalate affects cap-dependent translational initiation, in HEK293 Cells (PMID 27992464)
- AHR protein affects the reaction [butylbenzyl phthalate results in increased cell chemotaxis], in Liver, Cell Line, Tumor (PMID 25081364)
- butylbenzyl phthalate results in increased cell chemotaxis, in Liver, Cell Line, Tumor (PMID 25081364)
- butylbenzyl phthalate results in increased cell chemotaxis, in Breast, Stem Cells, Cell Line, Transformed (PMID 22905168)
- butylbenzyl phthalate results in increased cell chemotaxis, in MCF-7 Cells (PMID 22905168)
- LEF1 protein affects the reaction [butylbenzyl phthalate results in increased cell chemotaxis], in Breast, Stem Cells, Cell Line, Transformed (PMID 22905168)
- LEF1 protein affects the reaction [butylbenzyl phthalate results in increased cell chemotaxis], in MCF-7 Cells (PMID 22905168)
- butylbenzyl phthalate affects cell death, in Hep G2 Cells (PMID 26520405)
- butylbenzyl phthalate results in increased cell growth, in MCF-7 Cells (PMID 29864457)
- butylbenzyl phthalate results in increased cell growth, in Breast, Cell Line, Tumor (PMID 29864457)
- butylbenzyl phthalate results in increased cell growth, in PC-3 Cells (PMID 30243731)
- butylbenzyl phthalate results in increased cell growth, in Prostate, Cell Line, Tumor (PMID 30243731)
- MIR19A mRNA affects the reaction [butylbenzyl phthalate results in increased cell growth], in MCF-7 Cells (PMID 29864457)
- MIR19A mRNA affects the reaction [butylbenzyl phthalate results in increased cell growth], in Breast, Cell Line, Tumor (PMID 29864457)
- MIR19B1 mRNA affects the reaction [butylbenzyl phthalate results in increased cell growth], in MCF-7 Cells (PMID 29864457)
- MIR19B1 mRNA affects the reaction [butylbenzyl phthalate results in increased cell growth], in Breast, Cell Line, Tumor (PMID 29864457)
- MIR34A mRNA inhibits the reaction [butylbenzyl phthalate results in increased cell growth], in PC-3 Cells (PMID 30243731)
- AHR protein affects the reaction [butylbenzyl phthalate results in increased cell migration], in Liver, Cell Line, Tumor (PMID 25081364)
- butylbenzyl phthalate results in increased cell migration, in MCF-7 Cells, Side-Population Cells (PMID 27129165)
- butylbenzyl phthalate results in increased cell migration, in MCF-7 Cells (PMID 27129165)
- butylbenzyl phthalate results in increased cell migration, in Liver, Cell Line, Tumor (PMID 25081364)
- AHR protein affects the reaction [butylbenzyl phthalate results in increased cell population proliferation], in MCF-7 Cells, Side-Population Cells (PMID 27129165)
- butylbenzyl phthalate affects cell population proliferation, in Cell Line, Tumor (PMID 31016752)
- butylbenzyl phthalate results in decreased cell population proliferation, in Breast, Cell Line, Tumor (PMID 28855101)
- butylbenzyl phthalate results in increased cell population proliferation, in MCF-7 Cells (PMID 24213142, 29864457)
- butylbenzyl phthalate results in increased cell population proliferation, in Breast, Cell Line, Tumor (PMID 29864457)
- butylbenzyl phthalate results in increased cell population proliferation, in MCF-7 Cells, Side-Population Cells (PMID 27129165)
- butylbenzyl phthalate results in increased cell population proliferation, in MDA-MB-231 Cells, Side-Population Cells (PMID 27129165)
- butylbenzyl phthalate results in increased cell population proliferation, in MCF-7 Cells, Side-Population Cells, Stem Cells (PMID 27129165)
- Fulvestrant inhibits the reaction [butylbenzyl phthalate results in increased cell population proliferation], in MCF-7 Cells (PMID 24213142)
- MK 2206 inhibits the reaction [butylbenzyl phthalate results in increased cell population proliferation], in MCF-7 Cells, Side-Population Cells, Stem Cells (PMID 27129165)
- [propylparaben co-treated with butylbenzyl phthalate co-treated with 4-nonylphenol co-treated with bisphenol A] results in increased cell population proliferation, in Breast, Cell Line, Tumor (PMID 28855101)
- S1PR3 protein affects the reaction [butylbenzyl phthalate results in increased cell population proliferation], in MCF-7 Cells, Side-Population Cells, Stem Cells (PMID 27129165)
- SPHK1 protein affects the reaction [butylbenzyl phthalate results in increased cell population proliferation], in MCF-7 Cells, Side-Population Cells (PMID 27129165)
- SPHK1 protein affects the reaction [butylbenzyl phthalate results in increased cell population proliferation], in MCF-7 Cells, Side-Population Cells, Stem Cells (PMID 27129165)
- butylbenzyl phthalate affects cellular calcium ion homeostasis, in Liver, Cell Line, Tumor (PMID 25081364)
- [butylbenzyl phthalate co-treated with Doxorubicin] results in decreased cellular metabolic process, in MCF-7 Cells (PMID 27129165)
- [butylbenzyl phthalate co-treated with Doxorubicin] results in decreased cellular metabolic process, in MCF-7 Cells, Side-Population Cells (PMID 27129165)
- [butylbenzyl phthalate co-treated with Paclitaxel] results in decreased cellular metabolic process, in MCF-7 Cells (PMID 27129165)
- [butylbenzyl phthalate co-treated with Paclitaxel] results in decreased cellular metabolic process, in MCF-7 Cells, Side-Population Cells (PMID 27129165)
- butylbenzyl phthalate inhibits the reaction [Cytarabine results in decreased cellular metabolic process], in U937 Cells (PMID 31629899)
- butylbenzyl phthalate inhibits the reaction [Daunorubicin results in decreased cellular metabolic process], in U937 Cells (PMID 31629899)
- butylbenzyl phthalate results in decreased cellular metabolic process, in Hep G2 Cells (PMID 34697989)
- butylbenzyl phthalate results in decreased cellular metabolic process, in HEK293 Cells (PMID 27992464)
- butylbenzyl phthalate results in decreased cellular metabolic process, in MCF-7 Cells (PMID 27129165)
- butylbenzyl phthalate results in decreased cellular metabolic process, in MCF-7 Cells, Side-Population Cells (PMID 27129165)
- [butylbenzyl phthalate results in decreased susceptibility to Cytarabine] which results in increased cellular metabolic process, in U937 Cells (PMID 31629899)
- [butylbenzyl phthalate results in decreased susceptibility to Daunorubicin] which results in increased cellular metabolic process, in U937 Cells (PMID 31629899)
- butylbenzyl phthalate results in increased cellular metabolic process, in U937 Cells (PMID 31629899)
- butylbenzyl phthalate results in increased cellular metabolic process, in Blood, Cell Line, Tumor (PMID 31629899)
- butylbenzyl phthalate results in increased cellular metabolic process, in HL-60 Cells (PMID 31629899)
- butylbenzyl phthalate results in increased cellular metabolic process, in Breast, Stem Cells, Cell Line, Transformed (PMID 22905168)
- butylbenzyl phthalate results in increased cellular metabolic process, in MCF-7 Cells (PMID 22905168)
- Dichloroacetic Acid inhibits the reaction [butylbenzyl phthalate results in increased cellular metabolic process], in U937 Cells (PMID 31629899)
- Dichloroacetic Acid inhibits the reaction [butylbenzyl phthalate results in increased cellular metabolic process], in Blood, Cell Line, Tumor (PMID 31629899)
- Fulvestrant inhibits the reaction [butylbenzyl phthalate results in increased cellular metabolic process], in Breast, Stem Cells, Cell Line, Transformed (PMID 22905168)
- LEF1 protein affects the reaction [butylbenzyl phthalate results in increased cellular metabolic process], in Breast, Stem Cells, Cell Line, Transformed (PMID 22905168)
- LEF1 protein affects the reaction [butylbenzyl phthalate results in increased cellular metabolic process], in MCF-7 Cells (PMID 22905168)
- PDK4 protein affects the reaction [butylbenzyl phthalate results in increased cellular metabolic process], in U937 Cells (PMID 31629899)
- Tamoxifen inhibits the reaction [butylbenzyl phthalate results in increased cellular metabolic process], in Breast, Stem Cells, Cell Line, Transformed (PMID 22905168)
- butylbenzyl phthalate results in increased cellular respiration, in U937 Cells (PMID 31629899)
- butylbenzyl phthalate results in increased cellular respiration, in Blood, Cell Line, Tumor (PMID 31629899)
- [Diethylhexyl Phthalate co-treated with diisononyl phthalate co-treated with butylbenzyl phthalate co-treated with lead nitrate co-treated with Mercury] affects choline metabolic process, in Liver, Hepatocytes, Cell Line (PMID 32949613)
- [butylbenzyl phthalate results in increased abundance of mono-benzyl phthalate] which results in decreased cognition, in Brain (PMID 36746855)
- butylbenzyl phthalate results in increased glucose catabolic process, in U937 Cells (PMID 31629899)
- butylbenzyl phthalate results in increased glucose catabolic process, in Blood, Cell Line, Tumor (PMID 31629899)
- Dichloroacetic Acid inhibits the reaction [butylbenzyl phthalate results in increased glucose catabolic process], in U937 Cells (PMID 31629899)
- butylbenzyl phthalate results in increased histone H3-K4 trimethylation, in MCF-7 Cells, Side-Population Cells (PMID 27129165)
- [butylbenzyl phthalate results in increased histone H3-K4 trimethylation] which binds to S1PR3 protein, in MCF-7 Cells, Side-Population Cells (PMID 27129165)
- butylbenzyl phthalate results in increased histone H3-K9 acetylation, in MCF-7 Cells, Side-Population Cells (PMID 27129165)
- [butylbenzyl phthalate results in increased histone H3-K9 acetylation] which binds to S1PR3 promoter, in MCF-7 Cells, Side-Population Cells (PMID 27129165)
- butylbenzyl phthalate results in increased lactate biosynthetic process, in U937 Cells (PMID 31629899)
- butylbenzyl phthalate results in increased lactate biosynthetic process, in Blood, Cell Line, Tumor (PMID 31629899)
- Dichloroacetic Acid inhibits the reaction [butylbenzyl phthalate results in increased lactate biosynthetic process], in U937 Cells (PMID 31629899)
- butylbenzyl phthalate promotes the reaction [[Dexamethasone co-treated with 1-Methyl-3-isobutylxanthine co-treated with INS protein] results in increased lipid droplet formation], in Bone Marrow, Mesenchymal Stem Cells, Cells, Cultured (PMID 31016361, 34864131)
- butylbenzyl phthalate promotes the reaction [[Glucose co-treated with Dexamethasone co-treated with 1-Methyl-3-isobutylxanthine co-treated with INS1 protein] results in increased lipid droplet formation], in Bone Marrow, Mesenchymal Stem Cells, Cells, Cultured (PMID 32407875)
- butylbenzyl phthalate results in decreased mesenchymal stem cell differentiation, in Endometrium, Mesenchymal Stem Cells, Cells, Cultured (PMID 28298639)
- butylbenzyl phthalate promotes the reaction [[Azacitidine results in increased muscle cell differentiation] which results in decreased expression of SUSD2 mRNA], in Endometrium, Mesenchymal Stem Cells, Cells, Cultured (PMID 28298639)
- butylbenzyl phthalate results in increased negative regulation of apoptotic process, in Cell Line, Tumor (PMID 31016752)
- butylbenzyl phthalate results in increased positive regulation of cell population proliferation, in MCF-7 Cells (PMID 35307500)
- butylbenzyl phthalate results in increased positive regulation of estradiol secretion, in Cell Line, Tumor (PMID 31016752)
- Fulvestrant inhibits the reaction [butylbenzyl phthalate results in increased positive regulation of estradiol secretion], in Cell Line, Tumor (PMID 31016752)
- butylbenzyl phthalate results in increased positive regulation of intracellular estrogen receptor signaling pathway, in Mammary Glands, Human, Cell Line (PMID 25449125)
- butylbenzyl phthalate results in increased positive regulation of intracellular estrogen receptor signaling pathway, in Mammary Glands, Human, Cell Line, Tumor (PMID 27473340)
- butylbenzyl phthalate results in increased positive regulation of mitotic cell cycle, in MCF-7 Cells (PMID 35307500)
- [diethyl phthalate co-treated with Diethylhexyl Phthalate co-treated with Dibutyl Phthalate co-treated with diisononyl phthalate co-treated with diisobutyl phthalate co-treated with butylbenzyl phthalate] inhibits the reaction [CGA protein results in increased positive regulation of progesterone biosynthetic process], in Ovary, Granulosa Cells (PMID 37552060)
- 3',4'-dimethoxyflavone inhibits the reaction [[[butylbenzyl phthalate affects protein import into nucleus] which results in increased import of AHR protein] which results in increased expression of SPHK1 mRNA], in MCF-7 Cells (PMID 27129165)
- butylbenzyl phthalate affects protein import into nucleus, in MCF-7 Cells (PMID 27129165)
- [butylbenzyl phthalate affects protein import into nucleus] which results in increased import of AHR protein, in MCF-7 Cells (PMID 27129165)
- [[butylbenzyl phthalate affects protein import into nucleus] which results in increased import of AHR protein] which results in increased expression of SPHK1 mRNA, in MCF-7 Cells (PMID 27129165)
- butylbenzyl phthalate results in increased reactive oxygen species biosynthetic process, in Hep G2 Cells (PMID 26520405)
- butylbenzyl phthalate affects regulation of cell cycle, in MCF-7 Cells (PMID 29864457)
- butylbenzyl phthalate affects regulation of cell cycle, in Breast, Cell Line, Tumor (PMID 29864457)
- [butylbenzyl phthalate results in increased abundance of mono-benzyl phthalate] which affects regulation of glomerular filtration, in Kidney (PMID 32645486)
- [Diethylhexyl Phthalate co-treated with diisononyl phthalate co-treated with butylbenzyl phthalate co-treated with lead nitrate co-treated with Mercury] affects regulation of glutathione biosynthetic process, in Liver, Hepatocytes, Cell Line (PMID 32949613)
- [Diethylhexyl Phthalate co-treated with diisononyl phthalate co-treated with butylbenzyl phthalate co-treated with lead nitrate co-treated with Mercury] affects regulation of urea metabolic process, in Liver, Hepatocytes, Cell Line (PMID 32949613)
- butylbenzyl phthalate results in increased tube formation, in Human Umbilical Vein Endothelial Cells (PMID 22905168)
- butylbenzyl phthalate results in increased wound healing, spreading of cells, in Dermis, Endothelial Cells, Cell Line, Tumor (PMID 31212022)
- butylbenzyl phthalate results in increased wound healing, spreading of cells, in Breast, Stem Cells, Cell Line, Transformed (PMID 22905168)
- butylbenzyl phthalate results in increased wound healing, spreading of cells, in MCF-7 Cells (PMID 22905168)
- LEF1 protein affects the reaction [butylbenzyl phthalate results in increased wound healing, spreading of cells], in Breast, Stem Cells, Cell Line, Transformed (PMID 22905168)
- LEF1 protein affects the reaction [butylbenzyl phthalate results in increased wound healing, spreading of cells], in MCF-7 Cells (PMID 22905168)
- ZEB1 protein affects the reaction [butylbenzyl phthalate results in increased wound healing, spreading of cells], in Dermis, Endothelial Cells, Cell Line, Tumor (PMID 31212022)
- [[Aroclors co-treated with Glutathione co-treated with Uridine Diphosphate Glucuronic Acid co-treated with Phosphoadenosine Phosphosulfate] results in increased xenobiotic metabolic process] promotes the reaction [Aroclors inhibits the reaction [butylbenzyl phthalate binds to and results in increased activity of ESR1 protein]], in Bone and Bones, Cell Line, Tumor (PMID 29162470)
- [Aroclors results in increased xenobiotic metabolic process] inhibits the reaction [butylbenzyl phthalate binds to and results in increased activity of ESR1 protein], in Bone and Bones, Cell Line, Tumor (PMID 29162470)
- [Aroclors results in increased xenobiotic metabolic process] inhibits the reaction [butylbenzyl phthalate inhibits the reaction [Stanozolol binds to and results in increased activity of AR protein]], in Bone and Bones, Cell Line, Tumor (PMID 29162470)
